MNXR186905: reaction in the MetaNetX namespace

Reaction: a (7Z,10Z)-hexadecadienoyl-containing glycerolipid + 2 Oxidized-ferredoxins + 2 H2O = a [glycerolipid]-(7Z)-hexadecenoate + 2 Reduced-ferredoxins + O2
Not balanced or not checked.
Compounds:
- a (7Z,10Z)-hexadecadienoyl-containing glycerolipid (MNXM146702; chebi:88268), C16H27O*, charge 0, SMILES [*]C(=O)CCCCC/C=C\C/C=C\CCCCC
- Oxidized-ferredoxins (MNXM588581; seedM:cpd27757), Fe2S2*8, charge 6, SMILES [*][*][Fe+3]1([*][*])S[Fe+3]([*][*])([*][*])S1
- H2O (WATER; mnx:WATER), H2O, charge 0, SMILES [H]O[H]
- a [glycerolipid]-(7Z)-hexadecenoate (MNXM147939; metacycM:CPD-17294), C16H29O*, charge 0, SMILES [*]C(=O)CCCCC/C=C\CCCCCCCC
- Reduced-ferredoxins (MNXM681091; seedM:cpd28082), Fe2S2*8, charge 5, SMILES [*][*][Fe+2]1([*][*])S[Fe+3]([*][*])([*][*])S1
- O2 (MNXM735438; chebi:15379), O2, charge 0, SMILES O=O

The same reaction in each source database:
- ModelSEED rxn46498: O2 + 2 H+ + 2 Reduced-ferredoxins + CPD-17294 = 2 H2O + 2 Oxidized-ferredoxins + CPD-17293
